Relations of Homo sapiens EIF4BP7 in Comparative Toxicogenomics Database, through Pathway Commons
Pathway Commons computed the links between genes from records about chemicals. Many just mean that two genes share a chemical or a treatment in the cited papers.

EIF4BP7 has its expression controlled by NAT10 [PMID 35877022].